MNXR183560: demethylmenaquinone methyltransferase

Reaction: S-adenosyl-L-homocysteine (MNXM1102167) + H(+) (MNXM1) + menaquinol-4 (MNXM819046) = S-adenosyl-L-methionine (MNXM1363767) + demethylmenaquinol-4 (MNXM819047)
Mass and charge balanced.
EC numbers: 2.1.1.163 (demethylmenaquinone methyltransferase)

The same reaction in each source database:
- MetaCyc RXN-19667: S-adenosyl-L-methionine + demethylmenaquinol-4 => menaquinol-4 + S-adenosyl-L-homocysteine + H+
- ModelSEED rxn40594: S-Adenosyl-L-methionine + DMKH2-4 = S-Adenosyl-homocysteine + H+ + MKH2-4
